p70S6K group
Mus musculus, Phospho.ELM

Substrates and sites (1):
- Lmna (lamin A): S404 TSQRSRGRASSHSSQSQGGGS; PMID 1956339
